Organism: Homo sapiens
Source: CollecTRI
Content: signed transcription factor to target gene interactions collected from curated and text-mined resources

Activated targets (18):
- EPHA8 (EPH receptor A8): SIGNOR; PMID 31838646
- FABP7 (fatty acid binding protein 7): GOA; PMID 19540848
- EPHA5 (EPH receptor A5): SIGNOR; PMID 31838646
- NEUROD4 (neuronal differentiation 4): SIGNOR; PMID 31838646
- COL2A1 (collagen type II alpha 1 chain): ExTRI (sign from the factor's usual mode); PMID 17904922
- MAPK1 (mitogen-activated protein kinase 1): ExTRI (sign from the factor's usual mode); PMID 24391734
- NEUROD1 (neuronal differentiation 1): SIGNOR; PMID 31838646
- RBFOX3 (RNA binding fox-1 homolog 3): SIGNOR; PMID 31838646
- EPHA4 (EPH receptor A4): SIGNOR; PMID 31838646
- MBP (myelin basic protein): ExTRI, GEREDB, TRRUST; PMID 1699939
- ROBO1 (roundabout guidance receptor 1): SIGNOR; PMID 31838646
- SLIT1 (slit guidance ligand 1): SIGNOR; PMID 31838646
- CDKN1A (cyclin dependent kinase inhibitor 1A): TRRUST; PMID 17130157
- NFIX (nuclear factor I X): SIGNOR; PMID 29106906
- CCL2 (C-C motif chemokine ligand 2): CytReg; PMID 16206198
- TSHB (thyroid stimulating hormone subunit beta): ExTRI (sign from the factor's usual mode); PMID 20685655
- WFDC2 (WAP four-disulfide core domain 2): TRRUST (sign from the factor's usual mode); PMID 17511965
- STAT5A (signal transducer and activator of transcription 5A): GEREDB; PMID 17511965

Repressed targets (8):
- GAS6 (growth arrest specific 6): SIGNOR; PMID 31838646
- ETV5 (ETS variant transcription factor 5): SIGNOR; PMID 31838646
- EZH2 (enhancer of zeste 2 polycomb repressive complex 2 subunit): ExTRI, SIGNOR; PMID 24553933
- FOXO6 (forkhead box O6): SIGNOR; PMID 31838646
- CYP3A7 (cytochrome P450 family 3 subfamily A member 7): ExTRI, GEREDB; PMID 19706729
- WNT5A (Wnt family member 5A): SIGNOR; PMID 31838646
- ID3 (inhibitor of DNA binding 3): SIGNOR; PMID 31838646
- ANOS1 (anosmin 1): SIGNOR; PMID 31838646

Transcription factor: NFIB (nuclear factor I B)
